A KEGG module

## Reaction steps
(1) Naringenin => Dihydrokaempferol. Naringenin + 2-Oxoglutarate + Oxygen <=> Dihydrokaempferol + Succinate + CO2 (R02444, EC 1.14.11.9); catalysed by naringenin 3-dioxygenase (F3H, K00475). Genes: Arabidopsis F3H.
(2) Dihydrokaempferol => cis-3,4-Leucopelargonidin. cis-3,4-Leucopelargonidin + NADP+ <=> Dihydrokaempferol + NADPH + H+ (R03123, EC 1.1.1.219); catalysed by bifunctional dihydroflavonol 4-reductase/flavanone 4-reductase (DFR, K13082). Genes: Arabidopsis DFR.
(3) cis-3,4-Leucopelargonidin => Pelargonidin. cis-3,4-Leucopelargonidin + 2-Oxoglutarate + Oxygen <=> Pelargonidin + Succinate + CO2 + 2 H2O (R04276, EC 1.14.20.4); catalysed by anthocyanidin synthase (ANS, K05277). Genes: Arabidopsis AT4G22870, LDOX.

## Required orthologs, block by block
(1) naringenin 3-dioxygenase (F3H, K00475)
(2) bifunctional dihydroflavonol 4-reductase/flavanone 4-reductase (DFR, K13082)
(3) anthocyanidin synthase (ANS, K05277)

## Logical definition
K00475 K13082 K05277

## Organisms with the complete set
* 142 genomes: Plants 142
* Including Arabidopsis thaliana (thale cress)

This module is Flavonoid biosynthesis, naringenin => pelargonidin.
KEGG module M00138
Class: Pathway modules > Biosynthesis of other secondary metabolites > Biosynthesis of phytochemical compounds

## Pathways
* Flavonoid biosynthesis (map00941)
* Metabolic pathways (map01100)
* Biosynthesis of secondary metabolites (map01110)
